Pathway figure: Sepsis in preterm infants causes alterations in mucosal gene expression and microbiota profiles compared to non-septic twins
Paper: Sepsis in preterm infants causes alterations in mucosal gene expression and microbiota profiles compared to non-septic twins. María Cernada, et al. Sci Rep. 2016;6:25497. PMC4867619, F6

Caption: Circulating lymphocytes expressed high levels of inflammatory markers (TNF-α, NF-κB, IL-1β and SP1). High amounts of innate immune mediators secreted to the bloodstream would be reaching the mucosae of the small and large intestine of VLBW infants with sepsis. This would activate master regulators TNF-α and IL-1β, inducing the expression of pro-inflammatory signaling and innate immune defense systems, such as oxidative stress pathway in the gut mucosal cells. The secretion of ROS and NOS would then correlate with bacterial profiles richer in Enterobacteriaceae and with the lower presence of Bifidobacteriaceae and Bacteroides, due to the lack in the latter of the enzymatic armor to survive in the presence of ROS, RNS and derived toxic compounds.
